Reaction class: C1a-C1b:*-C1z:C5a-C5a
KEGG reaction class RC00663 (atom-type changes at the reaction centre, the different atoms and the matched atoms)

[Substrate-product pairs]
* Acetyl-CoA / (1-Hydroxycyclohexan-1-yl)acetyl-CoA

[Reactions]
* (1-Hydroxycyclohexan-1-yl)acetyl-CoA <=> Acetyl-CoA + Cyclohexanone (R02232)
